Regulon: CodY regulon
Organism: Streptococcus gallolyticus UCN34
Source: RegPrecise 3
Regulator type: Transcription factor
Regulation mode: repressor (activator)
Size: 60 genes in 28 operons
Method: comparative genomics reconstruction; positions are relative to the first gene's start codon
Biological process: Amino acid metabolism
Effector: Guanosine triphosphate; Branched-chain amino acids
Regulator family: CodY
Regulator locus tag: GALLO_1876
Regulog: CodY - Streptococcaceae

Regulated operons:
- codY-pncA. Site: AATTTTCAGATAATT at -77 (score 5.6). Genes: codY (GALLO_1876): Nutrient limitation global transcriptional regulator CodY, CodY family; pncA (GALLO_1875): Nicotinamidase (EC 3.5.1.19).
- leuA-leuB-ygaE-leuC-leuD. Site: AGTATTCAGAAAATT at -266 (score 5). Genes: leuA (GALLO_0758): 2-isopropylmalate synthase (EC 2.3.3.13); leuB (GALLO_0759): 3-isopropylmalate dehydrogenase (EC 1.1.1.85); ygaE (GALLO_0760): Predicted transmembrane protein; leuC (GALLO_0761): 3-isopropylmalate dehydratase large subunit (EC 4.2.1.33); leuD (GALLO_0762): 3-isopropylmalate dehydratase small subunit (EC 4.2.1.33).
- SMU.1109. Site: AATTATCTGAATATT at -45 (score 5.3). Genes: SMU.1109 (GALLO_1124): Predicted Mn2+/Fe2+ transporter, NRAMP family.
- gapN. Site: AATTTTCTGAATTTT at -87 (score 5.3). Genes: gapN (GALLO_0746): Non-phosphorylating glyceraldehyde-3-phosphate dehydrogenase (NADP) (EC 1.2.1.9).
- oppA1-oppB1-oppC1-oppD1-oppF1. Site: AAAAGTCAGAAAAAT at -215 (score 4.6). Genes: oppA1 (GALLO_0324): Oligopeptide ABC transporter, substrate-binding protein (TC 3.A.1.5.1); oppB1 (GALLO_0325): Oligopeptide ABC transporter, permease protein 1 (TC 3.A.1.5.1); oppC1 (GALLO_0326): Oligopeptide ABC transporter, permease protein 2 (TC 3.A.1.5.1); oppD1 (GALLO_0327): Oligopeptide ABC transporter, ATP-binding protein 1 (TC 3.A.1.5.1); oppF1 (GALLO_0328): Oligopeptide ABC transporter, ATP-binding protein 2 (TC 3.A.1.5.1).
- serC-yesJ-serA. Site: AAAATTCAGAAAATT at -51 (score 5.3). Genes: serC (GALLO_1746): Phosphoserine aminotransferase (EC 2.6.1.52); yesJ (GALLO_1745): Acetyltransferase (EC 2.3.1.-), GNAT family; serA (GALLO_1744): D-3-phosphoglycerate dehydrogenase (EC 1.1.1.95).
- gltB-gltD. Site: AATATTCTGAATAAT at -59 (score 5). Genes: gltB (GALLO_1991): Glutamate synthase [NADPH] large chain (EC 1.4.1.13); gltD (GALLO_1990): Glutamate synthase [NADPH] small chain (EC 1.4.1.13).
- gdhA. Site: AATTTTCAGAAAATT at -78 (score 5.8). Genes: gdhA (GALLO_1293): NADP-specific glutamate dehydrogenase (EC 1.4.1.4).
- ilvE. Site: AATTTTCAGAATTTT at -84 (score 5.3). Genes: ilvE (GALLO_0979): Branched-chain amino acid aminotransferase (EC 2.6.1.42).
- nrgA-nrgB. Site: AAAATTTAGAAAATT at -148 (score 5). Genes: nrgA (GALLO_1749): Ammonium transporter; nrgB (GALLO_1748): Nitrogen regulatory protein P-II.
- thrC. Site: AATTTTCTGATAATT at -61 (score 5.6). Genes: thrC (GALLO_0042): Threonine synthase (EC 4.2.3.1).
- ilvB-ilvN-ilvC-ilvA. Site: AATTTTTAGATAATT at -42 (score 5.2). Genes: ilvB (GALLO_0305): Acetolactate synthase large subunit (EC 2.2.1.6); ilvN (GALLO_0306): Acetolactate synthase small subunit (EC 2.2.1.6); ilvC (GALLO_0307): Ketol-acid reductoisomerase (EC 1.1.1.86); ilvA (GALLO_0308): Threonine dehydratase (EC 4.3.1.19).
- fatD-fatC-fatA-fatB. Site: AATTTTCAGAAAATT at -109 (score 5.8). Genes: fatD (GALLO_0871): Iron-siderophore ABC transporter, permease protein 1; fatC (GALLO_0872): Iron-siderophore ABC transporter, permease protein 2; fatA (GALLO_0873): Iron-siderophore ABC transporter, ATP-binding protein; fatB (GALLO_0874): Iron-siderophore ABC transporter, substrate-binding protein.
- pepC. Site: AAATGTCAGAATTTT at -125 (score 4.7). Genes: pepC (GALLO_0478): Aminopeptidase C (EC 3.4.22.40).
- SMU.63c. Site: AATATTTTTAAAATT at -206 (score 4.6). Genes: SMU.63c (GALLO_0890): Conserved hypothetical secreted protein.
- hom-thrB. Site: ATTTTTCTGTAAATT at -118 (score 4.8). Genes: hom (GALLO_1241): Homoserine dehydrogenase (EC 1.1.1.3); thrB (GALLO_1240): Homoserine kinase (EC 2.7.1.39).
- scpC. Site: AATTTTCAGAAAAAA at -100 (score 5). Genes: scpC (GALLO_0748): Serine endopeptidase ScpC (EC 3.4.21.-).
- pepF. Site: AATTTTCTGATTTTT at -220 (score 5.1). Genes: pepF (GALLO_1516): Oligoendopeptidase F.
- gluQ-gluH-gluM-gluP. Site: AATTTTCTGAATATA at -114 (score 5.1). Genes: gluQ (GALLO_1555): Glutamate ABC transporter, ATP-binding protein; gluH (GALLO_1556): Glutamate ABC transporter, substrate-binding protein; gluM (GALLO_1557): Glutamate ABC transporter, permease protein 1; gluP (GALLO_1558): Glutamate ABC transporter, permease protein 2.
- ppc. Site: AAAAATCAGAAAATT at -132 (score 5.1). Genes: ppc (GALLO_1515): Phosphoenolpyruvate carboxylase (EC 4.1.1.31).
- glnR-glnA. Site: AATTTTCAGACTATA at -38 (score 4.7). Genes: glnR (GALLO_1993): Nitrogen metabolism transcriptional regulator GlnR, MerR family; glnA (GALLO_1992): Glutamine synthetase type I (EC 6.3.1.2).
- dtpT. Site: TATTTTCTGACTATT at -153 (score 4.7). Genes: dtpT (GALLO_0638): Di- and tripeptide permease DtpT.
- thrA. Site: AATTTTCAGAATTTT at -52 (score 5.3). Genes: thrA (GALLO_0331): Aspartokinase (EC 2.7.2.4).
- asnA. Site: AATTTTCAAAAAAGT at -144 (score 4.8). Genes: asnA (GALLO_0534): Aspartate--ammonia ligase (EC 6.3.1.1).
- aroA-aroK-pheA. Site: AATTTTCAGTTATTT at -56 (score 4.6). Genes: aroA (GALLO_1433): 5-Enolpyruvylshikimate-3-phosphate synthase (EC 2.5.1.19); aroK (GALLO_1432): Shikimate kinase I (EC 2.7.1.71); pheA (GALLO_1431): Prephenate dehydratase (EC 4.2.1.51).
- livK-livH-livM-livG-livF. Site: AATTTTCTGATAATT at -66 (score 5.6). Genes: livK (GALLO_1760): Branched-chain amino acids ABC transporter, substrate-binding protein (TC 3.A.1.4.1); livH (GALLO_1759): Branched-chain amino acids ABC transporter, permease protein 1 (TC 3.A.1.4.1); livM (GALLO_1758): Branched-chain amino acids ABC transporter, permease protein 2 (TC 3.A.1.4.1); livG (GALLO_1757): Branched-chain amino acids ABC transporter, ATP-binding protein 1 (TC 3.A.1.4.1); livF (GALLO_1756): Branched-chain amino acids ABC transporter, ATP-binding protein 2 (TC 3.A.1.4.1).
- asd-dapA. Site: ATTTTTTAGAAAATT at -52 (score 5.1). Genes: asd (GALLO_1113): Aspartate-semialdehyde dehydrogenase (EC 1.2.1.11); dapA (GALLO_1112): Dihydrodipicolinate synthase (EC 4.2.1.52).
- rpoB-rpoC. Site: AAGATTCTAAAAATT at -165 (score 4.6). Genes: rpoB (GALLO_0084): DNA-directed RNA polymerase beta subunit (EC 2.7.7.6); rpoC (GALLO_0085): DNA-directed RNA polymerase beta' subunit (EC 2.7.7.6).
